# Cyclamin
KEGG compound C08938

Properties:
* Formula: C58H94O27
* Exact mass: 1222.5982
* Mol weight: 1223.35

Classification:
* Phytochemical compounds > Terpenoids > Triterpenoids (C30) > Others

Cross-references:
* CAS: 23643-76-7
* PubChem: 11130
* ChEBI: 3987
* KNApSAcK: C00003512
* J-GLOBAL: J40.314H
